16-hydroxycleroda-3,13(14)-dien-15,16-olide
Rattus norvegicus, Comparative Toxicogenomics Database, MeSH C072581

16-hydroxycleroda-3,13(14)-dien-15,16-olide results in decreased expression of protein:
- Bcl2, Cdc42, Ptk2, Rac1, Smad2, Smad3 (PMID 23628706)

16-hydroxycleroda-3,13(14)-dien-15,16-olide results in decreased activity of protein:
- Mmp2 (PMID 23628706)

16-hydroxycleroda-3,13(14)-dien-15,16-olide results in decreased expression of protein modified form:
- Ptk2 (PMID 23628706)

16-hydroxycleroda-3,13(14)-dien-15,16-olide results in decreased phosphorylation of protein:
- Ptk2 (PMID 23628706)

16-hydroxycleroda-3,13(14)-dien-15,16-olide results in increased expression of protein:
- Tp53 (PMID 23628706)

Effects on cell and tissue processes:
- 16-hydroxycleroda-3,13(14)-dien-15,16-olide results in decreased peptidyl-tyrosine autophosphorylation, in Neuroglia, Cell Line, Tumor (PMID 23628706)
- [16-hydroxycleroda-3,13(14)-dien-15,16-olide results in decreased peptidyl-tyrosine autophosphorylation] which results in decreased phosphorylation of PTK2 protein, in Neuroglia, Cell Line, Tumor (PMID 23628706)
- 16-hydroxycleroda-3,13(14)-dien-15,16-olide results in increased positive regulation of apoptotic process, in Neuroglia, Cell Line, Tumor (PMID 23628706)
- 16-hydroxycleroda-3,13(14)-dien-15,16-olide results in decreased positive regulation of cell population proliferation, in Neuroglia, Cell Line, Tumor (PMID 23628706)
- 16-hydroxycleroda-3,13(14)-dien-15,16-olide results in decreased positive regulation of filopodium assembly, in Neuroglia, Cell Line, Tumor (PMID 23628706)
- 16-hydroxycleroda-3,13(14)-dien-15,16-olide results in decreased positive regulation of G1/S transition of mitotic cell cycle, in Neuroglia, Cell Line, Tumor (PMID 23628706)
